The Heme Biosynthetic Pathway
Biomarkers of mercury toxicity: Past, present and future trends. Vasco Branco, et al. J Toxicol Environ Health B Crit Rev. 2017;20(3):119-154. PMC6317349, F4

The enzymes involved in heme biosynthesis include: 1- δ-aminolevulinic acid (ALA) synthetase; 2- ALA dehydratase; 3- uroporphyrinogen I synthetase; 4- uroporphyrinogen III cosynthetase; 5- uroporphyrinogen decarboxylase; 6- coproporphyrinogen oxidase; 7- protoporphyrinogen oxidase; 8- ferrochelatase. Mercury targets the enzymes uroporphyrinogen decarboxylase (UROD; 5), and especially coproporphyrinogen oxidase (CPOX; 6), thus leading to the accumulation and excretion of 4 and 5 carboxylporphyrinogens which afterwards are oxidized to porphyrins and excreted in urine (adapted from ).
